MNXR180395: Pyruvate Phosphate dikinase

Reaction: diphosphate + ADP + phosphoenolpyruvate = pyruvate + ATP + phosphate
Not balanced or not checked.
Compounds:
- diphosphate (MNXM11; chebi:33019), HO7P2, charge -3, SMILES [H]OP(=O)([O-])OP(=O)([O-])[O-]
- ADP (MNXM40333; chebi:456216), C10H12N5O10P2, charge -3, SMILES NC1=NC=NC2=C1N=CN2[C@@H]1O[C@H](COP(=O)([O-])OP(=O)([O-])[O-])[C@@H](O)[C@H]1O
- phosphoenolpyruvate (MNXM73; chebi:58702), C3H2O6P, charge -3, SMILES C=C(OP(=O)([O-])[O-])C(=O)[O-]
- pyruvate (MNXM23; chebi:15361), C3H3O3, charge -1, SMILES CC(=O)C(=O)[O-]
- ATP (MNXM3; chebi:30616), C10H12N5O13P3, charge -4, SMILES NC1=NC=NC2=C1N=CN2[C@@H]1O[C@H](COP(=O)([O-])OP(=O)([O-])OP(=O)([O-])[O-])[C@@H](O)[C@H]1O
- phosphate (MNXM9; chebi:43474), HO4P, charge -2, SMILES [H]OP(=O)([O-])[O-]
EC numbers: 2.7.9.1 (pyruvate, phosphate dikinase)

The same reaction in each source database:
- ModelSEED rxn33871 (Pyruvate Phosphate dikinase; JM_Cre_112): ATP + Phosphate + Pyruvate = ADP + PPi + Phosphoenolpyruvate
- ModelSEED rxn33872 (Pyruvate Phosphate dikinase; JM_Cre_114): ATP + Phosphate + Pyruvate = ADP + PPi + Phosphoenolpyruvate
